Drug: Insulin aspart (USP/INN)
KEGG drug D04475
Also called: Insulin aspart (genetical recombination) (JP19); Insulin aspart (genetical recombination) [Insulin aspart biosimilar 1] (JAN); Insulin X 14; Insulin aspart-szjj; nsulin aspart-xjhz; Merilog (TN); NovoRapid (TN); Novolog (TN); Kirsty (TN)

Properties
* Formula: C256H381N65O79S6
* Exact mass: 5821.6118
* Mol weight: 5825.56
* Type: Peptide
* Sequence: (A chain) Gly Ile Val Glu Gln Cys Cys Thr Ser Ile Cys Ser Leu Tyr Gln Leu Glu Asn Tyr Cys Asn (B chain) Phe Val Asn Gln His Leu Cys Gly Ser His Leu Val Glu Ala Leu Tyr Leu Val Cys Gly Glu Arg Gly Phe Phe Tyr Thr Asp Lys Thr (Disulfide bridge: A6-A11, A7-B7, A20-B19)

Efficacy
* Antidiabetic, Insulin receptor agonist

Diseases
* Diabetes mellitus

Targets
* INSR (CD220)

Pathways of the targets
* Insulin signaling pathway (hsa04910)
* Type II diabetes mellitus (hsa04930)

Interactions
* CYP induction: CYP1A2

Class
* Antidiabetic agent
* DG01636  Insulin preparation
* DG01796  Insulin analog, fast-acting
* Metabolizing enzyme inducer
* DG01637  CYP1A2 inducer

Classification
* Anatomical Therapeutic Chemical (ATC) classification > A ALIMENTARY TRACT AND METABOLISM > A10 DRUGS USED IN DIABETES > A10A INSULINS AND ANALOGUES > A10AB Insulins and analogues for injection, fast-acting > A10AB05 Insulin aspart
* Anatomical Therapeutic Chemical (ATC) classification > A ALIMENTARY TRACT AND METABOLISM > A10 DRUGS USED IN DIABETES > A10A INSULINS AND ANALOGUES > A10AD Insulins and analogues for injection, intermediate- or long-acting combined with fast-acting > A10AD05 Insulin aspart
* USP drug classification > Blood Glucose Regulators > Insulins > Insulin, Rapid-acting > Insulin Aspart
* Therapeutic category of drugs in Japan > 2  Agents affecting individual organs > 24  Hormones > 249  Miscellaneous > 2492  Pancreatic hormones
* Drug groups > Antidiabetic agent > DG01636  Insulin preparation > DG01796  Insulin analog, fast-acting
* Drug groups > Metabolizing enzyme inducer > DG01637  CYP1A2 inducer
* Drug classes > Antidiabetic agent > DG01636  Insulin preparation
* Target-based classification of drugs > Protein kinases > Receptor tyrosine kinases (RTK) > INSR family > INSR (CD220)
* Drugs listed in the Japanese Pharmacopoeia > Chemicals
* New drug approvals in the USA [br08319.html] > New molecular entities and new therapeutic biological products
* New drug approvals in Europe [br08329.html] > European public assessment reports (EPAR) authorised medicine
* New drug approvals in Japan [br08318.html] > Drugs with new active ingredients
* New drug approvals in the USA, Europe and Japan [br08328.html] > Approval dates by FDA, EMA and PMDA
* Drug metabolizing enzymes and transporters [br08309.html] > Drug metabolizing enzymes

Comment
* insulin analog
* Therapeutic category: 2492
* ATC code: A10AB05 A10AD05
* Product: D04475<JP/US>
* Product (mixture): D10570<JP>

Cross-references
* CAS: 116094-23-6
* PubChem: 17398122
